Ingenuity Pathway Analysis (IPA) top regulator effect networks analysis of differentially expressed (DE) genes between Muc1−/− vs
Influence of the MUC1 Cell Surface Mucin on Gastric Mucosal Gene Expression Profiles in Response to Helicobacter pylori Infection in Mice. Yong H. Sheng, et al. Front Cell Infect Microbiol. 2020;10:343. PMC7393270, F6

Ingenuity Pathway Analysis (IPA) top regulator effect networks analysis of differentially expressed (DE) genes between Muc1−/− vs. wild type gastric tissues at 8 h H. pylori infection. Log ratio fold changes of DE genes is shown underneath each gene (red color symbol indicates increased expression). Prediction legend is the same as for .

Automatic matches of the figure's words to Homo sapiens gene names (unchecked): HNF1A, FOXA2, OSM, HNF4A, APOA4, MUC2, FABP2, APOC2
